Ortholog: ent-kaurene oxidase
KEGG ortholog K04122
Symbol: GA3, CYP701
EC: 1.14.14.86

Reactions catalysed:
ent-Kaurene + [Reduced NADPH---hemoprotein reductase] + Oxygen <=> Kaur-16-en-18-ol + [Oxidized NADPH---hemoprotein reductase] + H2O (R06291)
Kaur-16-en-18-ol + [Reduced NADPH---hemoprotein reductase] + Oxygen <=> Kaur-16-en-18-al + [Oxidized NADPH---hemoprotein reductase] + 2 H2O (R06292)
Kaur-16-en-18-al + [Reduced NADPH---hemoprotein reductase] + Oxygen <=> Kaur-16-en-18-oic acid + [Oxidized NADPH---hemoprotein reductase] + H2O (R06293)
ent-Kaurene + 3 [Reduced NADPH---hemoprotein reductase] + 3 Oxygen <=> Kaur-16-en-18-oic acid + 3 [Oxidized NADPH---hemoprotein reductase] + 4 H2O (R10066)

Pathways:
Diterpenoid biosynthesis (map00904)
Metabolic pathways (map01100)
Biosynthesis of secondary metabolites (map01110)

Modules:
Gibberellin A12 biosynthesis, plants, GAPP => GA12 (M00927)

Functional classification:
KEGG Orthology (KO) > Brite Hierarchies > Protein families: metabolism > Cytochrome P450
Enzymes > 1. Oxidoreductases > 1.14  Acting on paired donors, with incorporation or reduction of molecular oxygen > 1.14.14  With reduced flavin or flavoprotein as one donor, and incorporation of one atom of oxygen into the other donor > 1.14.14.86  ent-kaurene monooxygenase
Cytochrome P450 > Cytochrome P450, plant type > CYP701 family

Genes in model organisms:
Arabidopsis thaliana (thale cress): GA3
Oryza sativa japonica (Japanese rice): CYP701A19, 9269379

Cross-references:
GO: 0052615

References:
Helliwell CA et al. Cloning of the Arabidopsis ent-kaurene oxidase gene GA3. Proc Natl Acad Sci U S A 95:9019-24 (1998) PMID:9671797 [CYP701A3]
